Organism: Methanosarcina mazei (strain ATCC BAA-159 / DSM 3647 / Goe1 / Go1 / JCM 11833 / OCM 88) (Methanosarcina frisia)

Member: Probable cobyric acid synthase, gene cobQ (MM_0093), UniProt Q8Q0P3
  Function: Catalyzes amidations at positions B, D, E, and G on adenosylcobyrinic A,C-diamide. NH(2) groups are provided by glutamine, and one molecule of ATP is hydrogenolyzed for each amidation.
  Evidence for the pathway: by sequence model

Sub-pathway: cob(II)yrinate a,c-diamide from sirohydrochlorin (anaerobic route)
Step 1 of 10: Sirohydrochlorin cobaltochelatase, gene cbiX (MM_0517), UniProt Q8PZH6, EC 4.99.1.3, 4.99.1.11
  Co-sirohydrochlorin + 2 H(+) = sirohydrochlorin + Co(2+) [RHEA:15893]
  Ni-sirohydrochlorin + 2 H(+) = sirohydrochlorin + Ni(2+) [RHEA:52796]
  Evidence for the pathway: by sequence model
Step 6 of 10: Cobalt-precorrin-5B C(1)-methyltransferase, gene cbiD (MM_1681), UniProt Q8PWA9, EC 2.1.1.195
  Co-precorrin-5B + S-adenosyl-L-methionine = Co-precorrin-6A + S-adenosyl-L-homocysteine [RHEA:26285]
  Function: Catalyzes the methylation of C-1 in cobalt-precorrin-5B to form cobalt-precorrin-6A.
  Evidence for the pathway: by sequence model
Step 8 of 10: Probable cobalt-precorrin-6B C(15)-methyltransferase (decarboxylating), gene cbiT (MM_1000), UniProt Q8PY64, EC 2.1.1.196
  Co-precorrin-6B + S-adenosyl-L-methionine = Co-precorrin-7 + S-adenosyl-L-homocysteine + CO2 [RHEA:36067]
  Evidence for the pathway: by sequence model

Sub-pathway: adenosylcobalamin from cob(II)yrinate a,c-diamide
Step 7 of 7: Adenosylcobinamide-GDP ribazoletransferase, gene cobS (MM_2057), UniProt Q8PVB4, EC 2.7.8.26
  alpha-ribazole + adenosylcob(III)inamide-GDP = adenosylcob(III)alamin + GMP + H(+) [RHEA:16049]
  alpha-ribazole 5'-phosphate + adenosylcob(III)inamide-GDP = adenosylcob(III)alamin 5'-phosphate + GMP + H(+) [RHEA:23560]
  Cofactors: Mg(2+)
  Location: Cell membrane; Multi-pass membrane protein
  Function: Joins adenosylcobinamide-GDP and alpha-ribazole to generate adenosylcobalamin (Ado-cobalamin). Also synthesizes adenosylcobalamin 5'-phosphate from adenosylcobinamide-GDP and alpha-ribazole 5'-phosphate.
  Evidence for the pathway: by sequence model

Pathway: adenosylcobalamin biosynthesis (cofactor biosynthesis) in Methanosarcina mazei (strain ATCC BAA-159 / DSM 3647 / Goe1 / Go1 / JCM 11833 / OCM 88) (Methanosarcina frisia).
